MNXR186634: reaction in the MetaNetX namespace

Reaction: 2 H(+) + O2 + alpha-hydroxyheme = carbon monoxide(1+) + verdoheme + H2O
Mass and charge balanced.

The same reaction in each source database:
- ModelSEED rxn46003: O2 + 5 H+ + alpha-hydroxyheme = H2O + CO + verdoheme
